CAPN3: pathway-derived functional interactions
Reactome functional interaction network. Organism: Homo sapiens.

CAPN3 acts on [catalysis] HTT.